Aspartate Metabolism
Source: PathBank, through Pathway Commons. Organism: Homo sapiens.
Genes (15): ABAT, ADSL, ADSS1, ADSS2, ASL, ASNS, ASPA, ASRGL1, ASS1, CAD, DARS1, DDO, GAD1, IL4I1, NARS1
Small molecules (25): (N(omega)-L-arginino)succinic acid; 2-oxoglutaric acid; 3-oxopropanoic acid; ATP; D-aspartic acid; IMP; L-arginine; L-asparagine; L-aspartic acid; L-citrulline; L-glutamic acid; L-glutamine; N(6)-(1,2-dicarboxyethyl)-AMP; N-acetyl-L-aspartic acid; N-carbamoyl-L-aspartic acid; acetic acid; adenosine 5'-monophosphate; ammonia; beta-alanine; carbamoyl phosphate; diphosphate(4-); fumaric acid; hydrogen peroxide; oxaloacetic acid; phosphate(3-)
These relations were computed from reaction records, so a cited paper may support only one of the underlying steps.

Binary relations derived from the pathway's reactions:
ABAT catalyses a step that precedes the step catalysed by ASNS.
ADSL catalyses a step that precedes the step catalysed by ADSS1, ADSS2, ASNS, DARS1, NARS1.
ADSS1 catalyses a step that precedes the step catalysed by ADSL [PMID 1592113, 8366112, 10958654, 15786719, 16973378]; ASNS, ASPA, ASRGL1, ASS1, CAD, DARS1, GAD1.
ADSS2 catalyses a step that precedes the step catalysed by ADSL [PMID 1302001, 1592113, 2004782, 2004783, 8366112, 10958654 and 2 more]; ASNS, ASPA, ASRGL1, ASS1, CAD, DARS1, GAD1.
ASL catalyses a step that precedes the step catalysed by ADSL.
ASNS catalyses a step that precedes the step catalysed by ABAT [PMID 2564390]; ADSL, ADSS1, ADSS2, ASPA, ASS1, CAD; ASRGL1 [PMID 2564390, 19839645]; DARS1 [PMID 2564390, 8188258]; GAD1 [PMID 1924293, 2564390, 2886907, 8088791, 10673368, 14691540 and 2 more]; NARS1 [PMID 2564390, 9421509].
ASPA catalyses a step that precedes the step catalysed by ADSS1 [PMID 1592113, 15786719, 16669630, 17027983, 17194761, 18280251]; ADSS2 [PMID 1592113, 2004783, 15786719, 16669630, 17027983, 17194761 and 1 more]; ASNS [PMID 2564390, 16669630, 17027983, 17194761, 18280251]; ASRGL1, GAD1; ASS1 [PMID 518841, 6766737, 16669630, 17027983, 17194761, 17496144 and 4 more]; CAD [PMID 19472, 2995985, 4684686, 8619816, 16669630, 17027983 and 2 more]; DARS1 [PMID 8449960, 16669630, 17027983, 17194761, 18280251].
ASRGL1 catalyses a step that precedes the step catalysed by ADSS1 [PMID 1592113, 15786719, 19839645, 22861376, 22891768, 24768817]; ADSS2 [PMID 1592113, 2004783, 15786719, 19839645, 22861376, 22891768 and 1 more]; ASNS [PMID 2564390, 19839645, 22861376, 22891768, 24768817]; ASPA, GAD1, IL4I1, NARS1; ASS1 [PMID 518841, 6766737, 17496144, 18263583, 18323623, 19006241 and 4 more]; CAD [PMID 19472, 2995985, 4684686, 8619816, 19839645, 22861376 and 2 more]; DARS1 [PMID 8449960, 19839645, 22861376, 22891768, 24768817].
ASS1 catalyses a step that precedes the step catalysed by ADSL, ASNS, DARS1, NARS1; ASL [PMID 518841, 2263616, 6766737, 6784763, 9256435, 17496144 and 3 more].
CAD catalyses a step that precedes the step catalysed by ADSS1, ASPA, ASRGL1, ASS1; ADSS2 [PMID 1592113, 2565865, 8619816]; ASNS [PMID 2564390, 2565865, 2886907, 8619816]; DARS1 [PMID 4684686, 8188258, 8619816]; GAD1 [PMID 19472, 1924293, 2565865, 4684686, 8088791, 8619816 and 4 more].
DARS1 catalyses a step that precedes the step catalysed by ADSL, ADSS1, ADSS2, ASNS, ASPA, ASRGL1, ASS1, CAD, GAD1, NARS1.
NARS1 catalyses a step that precedes the step catalysed by ADSL, ASNS, ASRGL1, DARS1.
acetic acid is consumed under control of ASPA.
(N(omega)-L-arginino)succinic acid is consumed under control of ASL.
Each of N-carbamoyl-L-aspartic acid, carbamoyl phosphate is consumed under control of CAD.
N(6)-(1,2-dicarboxyethyl)-AMP is consumed under control of ADSL, ADSS1, ADSS2.
L-glutamic acid is consumed under control of ASNS.
adenosine 5'-monophosphate is consumed under control of ADSL, ASNS, DARS1, NARS1.
Each of ammonia, hydrogen peroxide, oxaloacetic acid is consumed under control of DDO, IL4I1.
L-citrulline is consumed under control of ASS1.
beta-alanine is consumed under control of ABAT [PMID 15304357].
L-aspartic acid is consumed under control of ADSS1, ADSS2, ASNS, ASPA, ASS1, CAD, DARS1, GAD1, IL4I1.
L-asparagine is consumed under control of ASNS, NARS1; ASRGL1 [PMID 11984834].
IMP is consumed under control of ADSS1, ADSS2.
D-aspartic acid is consumed under control of DDO [PMID 1601857, 9163533, 9820813, 20603179, 25747990].
fumaric acid is consumed under control of ADSL.
L-glutamine is consumed under control of ASNS [PMID 2564390, 2886907].
N-acetyl-L-aspartic acid is consumed under control of ASPA [PMID 16669630, 17027983, 17194761].
2-oxoglutaric acid is consumed under control of ABAT.
acetic acid is used to produce N-acetyl-L-aspartic acid.
(N(omega)-L-arginino)succinic acid is used to produce L-arginine, fumaric acid.
N-carbamoyl-L-aspartic acid is used to produce L-aspartic acid, carbamoyl phosphate.
N(6)-(1,2-dicarboxyethyl)-AMP is used to produce IMP, L-aspartic acid, adenosine 5'-monophosphate, fumaric acid.
L-glutamic acid is used to produce ATP, L-aspartic acid, L-glutamine.
adenosine 5'-monophosphate is used to produce ATP, L-asparagine, L-aspartic acid, L-glutamine, N(6)-(1,2-dicarboxyethyl)-AMP.
Each of ammonia, hydrogen peroxide, oxaloacetic acid is used to produce D-aspartic acid, L-aspartic acid.
L-citrulline is used to produce (N(omega)-L-arginino)succinic acid, adenosine 5'-monophosphate.
Each of beta-alanine, 2-oxoglutaric acid is used to produce 3-oxopropanoic acid, L-glutamic acid.
L-aspartic acid is used to produce (N(omega)-L-arginino)succinic acid, L-asparagine, L-glutamic acid, N(6)-(1,2-dicarboxyethyl)-AMP, N-acetyl-L-aspartic acid, N-carbamoyl-L-aspartic acid, adenosine 5'-monophosphate, ammonia, beta-alanine, hydrogen peroxide, oxaloacetic acid.
L-asparagine is used to produce ATP, L-aspartic acid, L-glutamine, ammonia; adenosine 5'-monophosphate [PMID 911815, 1874447, 1998498, 2176490, 2785919, 3170595 and 23 more].
Each of IMP, fumaric acid is used to produce N(6)-(1,2-dicarboxyethyl)-AMP.
D-aspartic acid is used to produce ammonia, oxaloacetic acid; hydrogen peroxide [PMID 1601857, 9163533, 9820813, 20603179, 25747990].
carbamoyl phosphate is used to produce N-carbamoyl-L-aspartic acid.
L-glutamine is used to produce L-glutamic acid; adenosine 5'-monophosphate [PMID 911815, 1874447, 1998498, 2176490, 2564390, 2785919 and 25 more]; L-asparagine [PMID 2564390, 2886907].
N-acetyl-L-aspartic acid is used to produce acetic acid [PMID 16669630, 17027983, 17194761]; L-aspartic acid.
ABAT controls production of 3-oxopropanoic acid, L-glutamic acid.
ADSL controls production of N(6)-(1,2-dicarboxyethyl)-AMP, fumaric acid; adenosine 5'-monophosphate [PMID 1302001, 2004782].
Each of ADSS1, ADSS2 controls production of IMP, L-aspartic acid, N(6)-(1,2-dicarboxyethyl)-AMP.
ASL controls production of L-arginine, fumaric acid.
ASNS controls production of L-aspartic acid, L-glutamic acid, L-glutamine; L-asparagine, adenosine 5'-monophosphate [PMID 2564390, 2886907].
ASPA controls production of acetic acid [PMID 16669630, 17027983, 17194761]; L-aspartic acid, N-acetyl-L-aspartic acid.
ASRGL1 controls production of L-aspartic acid, ammonia.
ASS1 controls production of (N(omega)-L-arginino)succinic acid, adenosine 5'-monophosphate.
CAD controls production of L-aspartic acid, N-carbamoyl-L-aspartic acid, carbamoyl phosphate.
DARS1 controls production of L-aspartic acid, adenosine 5'-monophosphate.
DDO controls production of D-aspartic acid, ammonia, oxaloacetic acid; hydrogen peroxide [PMID 1601857, 9163533, 9820813, 20603179, 25747990].
GAD1 controls production of beta-alanine.
IL4I1 controls production of ammonia, hydrogen peroxide [PMID 17356132]; L-aspartic acid, oxaloacetic acid.
NARS1 controls production of L-asparagine, adenosine 5'-monophosphate.
Each of acetic acid, L-citrulline reacts with L-aspartic acid.
Each of N-carbamoyl-L-aspartic acid, N(6)-(1,2-dicarboxyethyl)-AMP reacts with phosphate(3-).
L-glutamic acid reacts with L-asparagine, adenosine 5'-monophosphate, diphosphate(4-).
adenosine 5'-monophosphate reacts with L-asparagine, diphosphate(4-), fumaric acid.
ammonia reacts with hydrogen peroxide, oxaloacetic acid.
hydrogen peroxide reacts with oxaloacetic acid.
beta-alanine reacts with 2-oxoglutaric acid.
L-aspartic acid reacts with IMP, L-glutamine, carbamoyl phosphate.
L-asparagine reacts with diphosphate(4-).